RAPGEF3
Type: protein
Organism: Homo sapiens
Identifier: O95398
Protein name: Rap guanine nucleotide exchange factor 3

Curated causal relations that act on it:
1. GRK2 (G protein-coupled receptor kinase 2) down-regulates the activity of RAPGEF3 by phosphorylation at Ser108 (S-->L).
  Evidence (PMID 28580839; Homo sapiens): The observation that GRK2 co-immunoprecipitates with Epac1 suggests a direct association between GRK2 and Epac1 in DRGs. xref A detailed study of the influence of GRK2 on the Epac1 level found that phosphorylation of ser108 in Epac1 by GRK2 can lead to a reduction of Epac1 activation. xref Downstream consequence of a reduction of GRK2 was explored. xref Low GRK2 expression in GRK2(±) DRGs was found to facilitate CPT-induced Rap1 activation and increase the phosphorylated ERK1/2 level.